Organism: Mycobacterium marinum (strain ATCC BAA-535 / M)

Member: Bifunctional protein FolD, gene folD (MMAR_1176), UniProt B2HDR8, EC 1.5.1.5, 3.5.4.9
  (6R)-5,10-methylene-5,6,7,8-tetrahydrofolate + NADP(+) = (6R)-5,10-methenyltetrahydrofolate + NADPH [RHEA:22812]
  (6R)-5,10-methenyltetrahydrofolate + H2O = (6R)-10-formyltetrahydrofolate + H(+) [RHEA:23700]
  Function: Catalyzes the oxidation of 5,10-methylenetetrahydrofolate to 5,10-methenyltetrahydrofolate and then the hydrolysis of 5,10-methenyltetrahydrofolate to 10-formyltetrahydrofolate.
  Evidence for the pathway: by sequence model

Pathway: tetrahydrofolate interconversion (one-carbon metabolism) in Mycobacterium marinum (strain ATCC BAA-535 / M).
